Left side:
- guaiacol: CHEBI:28591; formula C7H8O2, charge 0; SMILES COc1ccccc1O
- S-adenosyl-L-methionine [S-adenosyl-L-methionine zwitterion]: CHEBI:59789; formula C15H23N6O5S, charge 1; SMILES C[S+](CC[C@H]([NH3+])C(=O)[O-])C[C@H]1O[C@@H](n2cnc3c(N)ncnc32)[C@H](O)[C@@H]1O
Right side:
- veratrole: CHEBI:59114; formula C8H10O2, charge 0; SMILES COc1ccccc1OC
- S-adenosyl-L-homocysteine [S-adenosyl-L-homocysteine zwitterion]: CHEBI:57856; formula C14H20N6O5S, charge 0; SMILES Nc1ncnc2c1ncn2[C@@H]1O[C@H](CSCC[C@H]([NH3+])C(=O)[O-])[C@@H](O)[C@H]1O
- H(+) [hydron]: CHEBI:15378; formula H, charge 1; SMILES [H+]
Reaction SMILES (left to right): COC1=CC=CC=C1O.C[S+](CC[C@H]([NH3+])C(=O)[O-])C[C@H]1O[C@@H](N2C=NC3=C2N=CN=C3N)[C@H](O)[C@@H]1O>>COC1=C(OC)C=CC=C1.NC1=NC=NC2=C1N=CN2[C@@H]1O[C@H](CSCC[C@H]([NH3+])C(=O)[O-])[C@@H](O)[C@H]1O.[H+]
Status: approved, chemically balanced.

Literature: PMID:11884690

These participants make up RHEA:80587: guaiacol + S-adenosyl-L-methionine = veratrole + S-adenosyl-L-homocysteine + H(+)
